C1a-C1b:*-C1c:C5a-C5a
KEGG reaction class RC00307 (atom-type changes at the reaction centre, the different atoms and the matched atoms)

Substrate-product pairs:
  Pyruvate / 2-Dehydro-3-deoxy-L-galactonate
  Pyruvate / 2-Dehydro-3-deoxy-6-phospho-D-galactonate
  Pyruvate / 2-Dehydro-3,6-dideoxy-6-sulfo-D-gluconate
  Pyruvate / 2-Dehydro-3-deoxy-6-phospho-D-gluconate
  Pyruvate / (4S)-4-Hydroxy-2-oxoglutarate
  Pyruvate / 4-Hydroxy-2-oxohexanoic acid
  Acetyl-CoA / L-Malyl-CoA
  Pyruvate / 5-Dehydro-4-deoxy-D-glucarate
  Pyruvate / 2-Dehydro-3-deoxy-D-glucarate
  Pyruvate / 2-Dehydro-3-deoxy-L-rhamnonate
  Pyruvate / 4-Hydroxy-2-oxoglutarate
  Pyruvate / 4-Hydroxy-2-oxo-heptanedioate
  Pyruvate / 2-Dehydro-3-deoxy-D-fuconate
  Pyruvate / 4-Hydroxy-2-oxopentanoate
  Acetyl-CoA / 4-Hydroxy-3-methoxyphenyl-beta-hydroxypropanoyl-CoA
  Pyruvate / 2-Dehydro-3-deoxy-D-gluconate
  Pyruvate / 2-Dehydro-3-deoxy-L-arabinonate
  Pyruvate / (4R)-4-Hydroxy-2-oxoglutarate
  Pyruvate / 3-Deoxy-D-manno-octulosonate
  Pyruvate / 2-Dehydro-3-deoxy-D-xylonate
  Pyruvate / 2-Dehydro-3-deoxy-D-galactonate
  Pyruvate / Aceneuramate

Reactions:
  2-Dehydro-3-deoxy-L-galactonate <=> Pyruvate + L-Glyceraldehyde (R10550)
  2-Dehydro-3-deoxy-6-phospho-D-galactonate <=> Pyruvate + D-Glyceraldehyde 3-phosphate (R01064)
  2-Dehydro-3,6-dideoxy-6-sulfo-D-gluconate <=> (2S)-3-Sulfolactaldehyde + Pyruvate (R11213)
  2-Dehydro-3-deoxy-6-phospho-D-gluconate <=> D-Glyceraldehyde 3-phosphate + Pyruvate (R05605)
  (4S)-4-Hydroxy-2-oxoglutarate <=> Pyruvate + Glyoxylate (R10283)
  Propanal + Pyruvate <=> 4-Hydroxy-2-oxohexanoic acid (R05298)
  L-Malyl-CoA <=> Acetyl-CoA + Glyoxylate (R00473)
  5-Dehydro-4-deoxy-D-glucarate <=> Pyruvate + 2-Hydroxy-3-oxopropanoate (R02754)
  2-Hydroxy-3-oxopropanoate + Pyruvate <=> 2-Dehydro-3-deoxy-D-glucarate (R03277)
  2-Dehydro-3-deoxy-L-rhamnonate <=> (S)-Lactaldehyde + Pyruvate (R02261)
  4-Hydroxy-2-oxoglutarate <=> Pyruvate + Glyoxylate (R00470)
  4-Hydroxy-2-oxo-heptanedioate <=> Succinate semialdehyde + Pyruvate (R01645)
  2-Dehydro-3-deoxy-D-fuconate <=> Pyruvate + (R)-Lactaldehyde (R03081)
  Acetaldehyde + Pyruvate <=> 4-Hydroxy-2-oxopentanoate (R00750)
  4-Hydroxy-3-methoxyphenyl-beta-hydroxypropanoyl-CoA <=> 4-Hydroxy-3-methoxy-benzaldehyde + Acetyl-CoA (R05773)
  2-Dehydro-3-deoxy-D-gluconate <=> D-Glyceraldehyde + Pyruvate (R08570)
  2-Dehydro-3-deoxy-L-arabinonate <=> Pyruvate + Glycolaldehyde (R01784)
  (4R)-4-Hydroxy-2-oxoglutarate <=> Pyruvate + Glyoxylate (R00471)
  3-Deoxy-D-manno-octulosonate <=> Pyruvate + D-Arabinose (R01576)
  2-Dehydro-3-deoxy-D-xylonate <=> Pyruvate + Glycolaldehyde (R01782)
  2-Dehydro-3-deoxy-D-galactonate <=> Pyruvate + D-Glyceraldehyde (R10616)
  Aceneuramate <=> N-Acetyl-D-mannosamine + Pyruvate (R12768)

Pathways:
  Pentose phosphate pathway (rn00030)
  Pentose and glucuronate interconversions (rn00040)
  Ascorbate and aldarate metabolism (rn00053)
  Arginine and proline metabolism (rn00330)
  Phenylalanine metabolism (rn00360)
  Benzoate degradation (rn00362)
  Dioxin degradation (rn00621)
  Xylene degradation (rn00622)
  Glyoxylate and dicarboxylate metabolism (rn00630)
  Methane metabolism (rn00680)
  Other carbon fixation pathways (rn00720)
  Steroid degradation (rn00984)
  Biosynthesis of various alkaloids (rn00996)
  Metabolic pathways (rn01100)
  Microbial metabolism in diverse environments (rn01120)
  Carbon metabolism (rn01200)
  Degradation of aromatic compounds (rn01220)

Orthologs:
  2-dehydro-3-deoxyphosphogluconate aldolase / (4S)-4-hydroxy-2-oxoglutarate aldolase [EC:4.1.2.14 4.1.3.42] (K01625)
  2-dehydro-3-deoxyglucarate aldolase [EC:4.1.2.20] (K01630)
  2-dehydro-3-deoxyphosphogalactonate aldolase [EC:4.1.2.21] (K01631)
  N-acetylneuraminate lyase [EC:4.1.3.3] (K01639)
  4-hydroxy 2-oxovalerate aldolase [EC:4.1.3.39] (K01666)
  4-hydroxy-2-oxoheptanedioate aldolase [EC:4.1.2.52] (K02510)
  malyl-CoA/(S)-citramalyl-CoA lyase [EC:4.1.3.24 4.1.3.25] (K08691)
  2-dehydro-3-deoxy-phosphogluconate/2-dehydro-3-deoxy-6-phosphogalactonate aldolase [EC:4.1.2.55] (K11395)
  2-dehydro-3-deoxy-L-rhamnonate aldolase [EC:4.1.2.53] (K12660)
  2-dehydro-3-deoxy-phosphogluconate aldolase [EC:4.1.2.14] (K17463)
  L-threo-3-deoxy-hexylosonate aldolase [EC:4.1.2.54] (K18103)
  4-hydroxy-2-oxoglutarate aldolase [EC:4.1.3.16] (K18123)
  2-dehydro-3-deoxy-D-gluconate aldolase [EC:4.1.2.51] (K18127)
  2-keto-3-deoxy-L-rhamnonate aldolase [EC:4.1.2.53] (K18339)
  4-hydroxy-2-oxovalerate/4-hydroxy-2-oxohexanoate aldolase [EC:4.1.3.39 4.1.3.43] (K18365)
  feruloyl-CoA hydratase/lyase [EC:4.1.2.61] (K18383)
  bifunctional (S)-malyl-CoA lyase/thioesterase [EC:4.1.3.24 3.1.2.30] (K19282)
  2-dehydro-3-deoxy-D-pentonate aldolase [EC:4.1.2.28] (K22397)
  2-dehydro-3,6-dideoxy-6-sulfogluconate aldolase [EC:4.1.2.58] (K28634)
  2-dehydro-3-deoxy-phosphogluconate/2-dehydro-3-deoxy-6-phosphogalactonate aldolase [EC:4.1.2.55 4.1.2.14] (K28887)
